# Diethyl 2-methyl-3-oxosuccinate
KEGG compound C04067
Also called: Diethyl oxalpropionate; Butanedioic acid, 2-methyl-3-oxo-, 1,4-diethyl ester

Properties
  Formula: C9H14O5
  Exact mass: 202.0841
  Mol weight: 202.20

Reactions
  Diethyl (2R,3R)-2-methyl-3-hydroxysuccinate + NADP+ <=> Diethyl 2-methyl-3-oxosuccinate + NADPH + H+ (R04387, EC 1.1.1.229)

Cross-references
  CAS: 759-65-9
  PubChem: 6762
  ChEBI: 16879
  J-GLOBAL: J26.314A
